sept7b (ZFIN:ZDB-GENE-030131-37)
Organism: Danio rerio
Type: Gene Ontology causal activity model

Annotated activities:
- septin7b acts causally upstream of or within defense response to bacterium [mutant phenotype: PMID 28650995]